Organism: Homo sapiens

Regulation collected from pathway and interaction resources:
ATM (Serine-protein kinase ATM) acts on [this gene product] [SPIKE; PMID 17525332]
E2F4 (Transcription factor E2F4) regulates transcription of [this gene product] [HTRIdb; PMID 17531812]
Binding partners, no direction known: NCK1 [HINT, IntAct; PMID 33961781, 21988832]

Intercellular roles and location: intracellular

Target: NHSL3
Identifier: Q9P206
Protein name: NHS-like protein 3